Relations of Homo sapiens PTK6 in Comparative Toxicogenomics Database, through Pathway Commons

PTK6 is affected by 1,8-cineole [PMID 36331666]; 2,3,7,8-tetrachlorodibenzodioxine [PMID 23152189, 33387578]; Aflatoxin B2 alpha [PMID 30157460]; BKM120 [PMID 36139627]; Lactic Acid [PMID 30851411]; N(alpha)-methyl-L-tryptophan [PMID 31054353]; Vanadium [PMID 19000753]; arsenite(3-) [PMID 23974009]; benzo[a]pyrene [PMID 27901495]; bisphenol A [PMID 31601247]; folic acid [PMID 17320366]; fulvestrant [PMID 31601247]; paclitaxel [PMID 15000894]; ponatinib [PMID 19878872]; silicon dioxide [PMID 25895662]; sodium arsenite [PMID 25879800]; sotorasib [PMID 36139627]; trametinib [PMID 36139627]; valproic acid [PMID 29154799].